EC 3.2.1.182: 4-hydroxy-7-methoxy-3-oxo-3,4-dihydro-2H-1,4-benzoxazin-2-yl glucoside beta-D-glucosidase (BRENDA) (part 2 of 2)
Reaction: (2R)-4-hydroxy-3-oxo-3,4-dihydro-2H-1,4-benzoxazin-2-yl beta-D-glucopyranoside + H2O = 2,4-dihydroxy-2H-1,4-benzoxazin-3(4H)-one + D-glucose

kcat/KM:
- 0.15 mM-1 s-1 for (2R)-4-hydroxy-7-methoxy-3-oxo-3,4-dihydro-2H-1,4-benzoxazin-2-yl beta-D-glucopyranoside (recombinant enzyme, pH and temperature not specified in the publication); Consolida orientalis [Dick 2012]
- 0.24 mM-1 s-1 for DIBOA-glucoside (pH 5.5, 30°C, mutant F198A); Triticum aestivum [Sue 2006]
- 1.2 mM-1 s-1 for 4-nitrophenyl beta-D-glucoside (pH 5.5, 30°C, mutant F198A); Triticum aestivum [Sue 2006]
- 10.8 mM-1 s-1 for Dhurrin (recombinant enzyme, pH and temperature not specified in the publication); Consolida orientalis [Dick 2012]
- 104 mM-1 s-1 for DIMBOA-glucoside (pH 5.5, 30°C, mutant Y378A); Triticum aestivum [Sue 2006]
- 11.5 mM-1 s-1 for DIBOA-glucoside (pH 5.5, 30°C, mutant Y378F); Triticum aestivum [Sue 2006]
- 12.5 mM-1 s-1 for 4-nitrophenyl beta-D-glucoside (pH 5.5, 30°C, wild-type); Secale cereale [Sue 2006]
- 120 mM-1 s-1 for DIBOA-glucoside (pH 5.5, 30°C, mutant F471Y); Secale cereale [Sue 2006]
- 120 mM-1 s-1 for DIMBOA-glucoside (pH and temperature not specified in the publication); Secale cereale [Sue 2011]
- 122 mM-1 s-1 for DIMBOA-glucoside (pH 5.5, 30°C, wild-type); Secale cereale [Sue 2006]
- 13.5 mM-1 s-1 for 4-nitrophenyl beta-D-glucoside (pH 5.5, 30°C, mutant S464F); Triticum aestivum [Sue 2006]
- 131 mM-1 s-1 for DIBOA-glucoside (pH 5.5, 30°C, wild-type); Triticum aestivum [Sue 2006]
- 135 mM-1 s-1 for 4-nitrophenyl beta-D-glucoside (pH 5.5, 30°C, wild-type); Triticum aestivum [Sue 2006]
- 137 mM-1 s-1 for DIBOA-glucoside (pH 5.5, 30°C, mutant Y378A); Secale cereale [Sue 2006]
- 148 mM-1 s-1 for DIBOA-glucoside (pH 5.5, 30°C, wild-type); Secale cereale [Sue 2006]
- 149 mM-1 s-1 for DIBOA-glucoside (pH 5.5, 30°C, wild-type); Triticum aestivum [Sue 2006]
- 15 mM-1 s-1 for 4-nitrophenyl beta-D-glucoside (pH 5.5, 30°C, mutant G464F); Secale cereale [Sue 2006]
- 150 mM-1 s-1 for DIBOA-beta-D-glucoside (pH and temperature not specified in the publication); Triticum aestivum [Sue 2011]
- 150 mM-1 s-1 for DIBOA-glucoside (pH and temperature not specified in the publication); Secale cereale [Sue 2011]
- 18.6 mM-1 s-1 for 4-nitrophenyl beta-D-glucoside (pH 5.5, 30°C, mutant F471Y); Triticum aestivum [Sue 2006]
- 18.9 mM-1 s-1 for 4-nitrophenyl beta-D-glucoside (pH 5.5, 30°C, mutant Y378A); Triticum aestivum [Sue 2006]
- 182 mM-1 s-1 for DIMBOA-glucoside (pH 5.5, 30°C, mutant Y378F); Secale cereale [Sue 2006]
- 19.8 mM-1 s-1 for DIBOA-glucoside (pH 5.5, 30°C, mutant F471Y); Triticum aestivum [Sue 2006]
- 195.2 mM-1 s-1 for DIMBOA-glucoside (pH 5.8, 37°C, mutant Chim21 (chimeric construct: parental Zea mays Glu1 with exchanged domain 466-473 of Sorghum Dhr1)); Zea mays, Sorghum bicolor [Cicek 2000]
- 1979 mM-1 s-1 for DIMBOA-glucoside (pH 5.5, 30°C, wild-type); Triticum aestivum [Sue 2006]
- 2.72 mM-1 s-1 for 4-nitrophenyl beta-D-glucoside (pH 5.5, 30°C, mutant F198A); Secale cereale [Sue 2006]
- 211 mM-1 s-1 for DIMBOA-glucoside (pH 5.8, 37°C, mutant Chim2 (chimeric construct: parental Zea mays Glu1 with exchanged domain 466-518 of Sorghum Dhr1)); Zea mays, Sorghum bicolor [Cicek 2000]
- 226 mM-1 s-1 for DIMBOA-glucoside (pH 5.8, 37°C, mutant Chim15 (chimeric construct: parental Zea mays Glu1 with exchanged domain 496-518 of Sorghum Dhr1)); Zea mays, Sorghum bicolor [Cicek 2000]
- 23.1 mM-1 s-1 for DIBOA-glucoside (pH 5.5, 30°C, mutant Y378F); Secale cereale [Sue 2006]
- 23.6 mM-1 s-1 for DIMBOA-glucoside (pH 5.5, 30°C, mutant G464F); Secale cereale [Sue 2006]
- 244 mM-1 s-1 for DIMBOA-glucoside (pH 5.5, 30°C, mutant G464S); Secale cereale [Sue 2006]
- 261.9 mM-1 s-1 for DIMBOA-glucoside (pH 5.8, 37°C, mutant Chim22 (chimeric construct: parental Zea mays Glu1 with exchanged domain 481-490 of Sorghum Dhr1)); Zea mays, Sorghum bicolor [Cicek 2000]
- 274 mM-1 s-1 for DIMBOA-glucoside (pH 5.5, 30°C, mutant F471Y); Triticum aestivum [Sue 2006]
- 29.1 mM-1 s-1 for DIBOA-glucoside (pH 5.5, 30°C, mutant S464F); Triticum aestivum [Sue 2006]
- 296 mM-1 s-1 for DIMBOA-glucoside (pH 5.5, 30°C, mutant S465L); Secale cereale [Sue 2006]
- 297.5 mM-1 s-1 for DIMBOA-glucoside (pH 5.8, 37°C, wild-type); Zea mays [Cicek 2000]
- 3.1 mM-1 s-1 for DIMBOA-glucoside (pH 5.5, 30°C, mutant F198A); Triticum aestivum [Sue 2006]
- 309 mM-1 s-1 for DIMBOA-glucoside (pH 5.5, 30°C, mutant F471Y); Secale cereale [Sue 2006]
- 34.1 mM-1 s-1 for DIBOA-glucoside (pH 5.5, 30°C, mutant G464F); Secale cereale [Sue 2006]
- 34.6 mM-1 s-1 for DIBOA-glucoside (pH 5.5, 30°C, wild-type); Triticum aestivum [Sue 2006]
- 37.2 mM-1 s-1 for 4-nitrophenyl beta-D-glucoside (pH 5.5, 30°C, mutant S465L); Secale cereale [Sue 2006]
- 37.5 mM-1 s-1 for 4-nitrophenyl beta-D-glucoside (pH 5.5, 30°C, mutant Y378F); Triticum aestivum [Sue 2006]
- 4.36 mM-1 s-1 for DIBOA-glucoside (pH 5.5, 30°C, mutant Y378A); Triticum aestivum [Sue 2006]
- 4.94 mM-1 s-1 for DIMBOA-glucoside (pH 5.5, 30°C, mutant F198A); Secale cereale [Sue 2006]
- 4100 mM-1 s-1 for DIMBOA-beta-D-glucoside (pH and temperature not specified in the publication); Triticum aestivum [Sue 2011]
- 4138 mM-1 s-1 for DIMBOA-glucoside (pH 5.5, 30°C, wild-type); Triticum aestivum [Sue 2006]
- 42.9 mM-1 s-1 for 4-nitrophenyl beta-D-glucoside (pH 5.5, 30°C, mutant G464S); Secale cereale [Sue 2006]
- 47 mM-1 s-1 for 4-nitrophenyl beta-D-glucoside (pH 5.5, 30°C, mutant Y378F); Secale cereale [Sue 2006]
- 488 mM-1 s-1 for DIMBOA-glucoside (pH 5.5, 30°C, mutant G464S/S465L); Secale cereale [Sue 2006]
- 5.28 mM-1 s-1 for DIBOA-glucoside (pH 5.5, 30°C, mutant F198A); Secale cereale [Sue 2006]
- 50.3 mM-1 s-1 for 4-nitrophenyl beta-D-glucoside (pH 5.5, 30°C, mutant F471Y); Secale cereale [Sue 2006]
- 50.5 mM-1 s-1 for 4-nitrophenyl beta-D-glucoside (pH 5.5, 30°C, mutant Y378A); Secale cereale [Sue 2006]
- 51.6 mM-1 s-1 for DIMBOA-glucoside (pH 5.5, 30°C, mutant S464F); Triticum aestivum [Sue 2006]
- 53.6 mM-1 s-1 for 4-nitrophenyl beta-D-glucoside (pH 5.5, 30°C, wild-type); Triticum aestivum [Sue 2006]
- 53.9 mM-1 s-1 for DIBOA-glucoside (pH 5.5, 30°C, mutant G464S/S465L); Secale cereale [Sue 2006]
- 54.6 mM-1 s-1 for 4-nitrophenyl beta-D-glucoside (pH 5.5, 30°C, mutant G464S/S465L); Secale cereale [Sue 2006]
- 56.1 mM-1 s-1 for DIBOA-glucoside (pH 5.5, 30°C, mutant S465L); Secale cereale [Sue 2006]
- 582 mM-1 s-1 for DIMBOA-glucoside (pH 5.5, 30°C, mutant Y378A); Secale cereale [Sue 2006]
- 59.3 mM-1 s-1 for 4-nitrophenyl beta-D-glucoside (pH 5.5, 30°C, wild-type); Triticum aestivum [Sue 2006]
- 655 mM-1 s-1 for DIMBOA-glucoside (pH 5.5, 30°C, mutant Y378F); Triticum aestivum [Sue 2006]
- 7 mM-1 s-1 for (2R)-4-hydroxy-3-oxo-3,4-dihydro-2H-1,4-benzoxazin-2-yl beta-D-glucopyranoside (recombinant enzyme, pH and temperature not specified in the publication); Consolida orientalis [Dick 2012]
- 85.2 mM-1 s-1 for DIBOA-glucoside (pH 5.5, 30°C, mutant G464S); Secale cereale [Sue 2006]
- 939 mM-1 s-1 for DIMBOA-glucoside (pH 5.5, 30°C, wild-type); Triticum aestivum [Sue 2006]
- 97.7 mM-1 s-1 for DIMBOA-glucoside (pH 5.8, 37°C, mutant Chim16 (chimeric construct: parental Zea mays Glu1 with exchanged domain 466-495 of Sorghum Dhr1)); Zea mays, Sorghum bicolor [Cicek 2000]

Function:
- evolution (the enzyme belongs to the glycoside hydrolase family 1, GH1, phylogenetic analysis, overview); Consolida orientalis [Dick 2012]
- evolution (the enzyme belongs to the glycosyl hydrolase family 1, GH1. Benzoxazinoids are characteristic defence compounds of the Poales but are also found in some unrelated dicots. The benzoxazinoid specific BGLUs have recently been identified for the grasses maize, wheat, rye and the Ranunculaceae Consolida orientalis. All enzymes share a general substrate ambiguity but differ in detailed substrate pattern. The isolation of the second dicot GDIBOA glucosidase LgGLU1 allowed it to analyse the phylogenetic relation of the distinct BGLUs also within dicots. The data revealed long periods of independent sequence evolution before speciation); Lamium galeobdolon [Hannemann 2018]
- evolution (the enzyme belongs to the glycosyl hydrolase family 1, GH1. Benzoxazinoids are characteristic defence compounds of the Poales but are also found in some unrelated dicots. The benzoxazinoid specific BGLUs have recently been identified for the grasses maize, wheat, rye and the Ranunculaceae Consolida orientalis. All enzymes share a general substrate ambiguity but differ in detailed substrate pattern. The isolation of the second dicot GDIBOA glucosidase LgGLU1 allows it to analyse the phylogenetic relation of the distinct BGLUs also within dicots. The data reveals long periods of independent sequence evolution before speciation); Lamium galeobdolon [Hannemann 2018]
- metabolism (the enzyme is involved in the benzoxazinoid pathway, overview); Consolida orientalis [Dick 2012]
- physiological function (the beta-glucosidases (BGLUs) of the glycosidase hydrolase family 1 in Lamium galeobdolon are involved in hydrolysis of the benzoxazinoid GDIBOA (2,4-dihydroxy-1,4-benzoxazin-3-one glucoside)); Lamium galeobdolon [Hannemann 2018]

Expression:
- up-regulated (Taglu1a is most highly expressed (67%) in 48-h-old wheat); Triticum aestivum [Sue 2006]
- up-regulated (Taglu1b is highly expressed in 48-h-old and 96-h-old wheat shoots); Triticum aestivum [Sue 2006]
- up-regulated (compared to Taglu1a and Taglu1b mRNA level of Taglu1c is much lower in 48-h-old and 96-h-old wheat shoots); Triticum aestivum [Sue 2006]

Localisation:
- chloroplast (putatively localised in chloroplasts); Secale cereale [Nikus 2003]
- plastid; Zea mays [Babcock 1994]

Source tissue:
- no expression in roots; Consolida orientalis [Dick 2012]
- quantitative tissue expression analysis of LgGLU isozymes, LgGLU1-4, overview. Isozyme LgGLU3 shows the highest expression, LgGLU4 the lowest; Lamium galeobdolon [Hannemann 2018]
- coleoptile (highest expression); Secale cereale [Nikus 2003]
- flower; Consolida orientalis, Lamium galeobdolon [Dick 2012, Hannemann 2018]
- flower bud; Consolida orientalis [Dick 2012]
- intestine; Rattus norvegicus [Bharathkumar 2014]
- leaf; Zea mays, Lamium galeobdolon [Oikawa 1999, Hannemann 2018]
- leaf (of all ages); Consolida orientalis [Dick 2012]
- mesocotyl (highest expression); Secale cereale [Nikus 2003]
- root; Triticum aestivum, Zea mays, Lamium galeobdolon [Sue 2000a, Oikawa 1999, Hannemann 2018]
- seedling; Zea mays, Secale cereale [Babcock 1994, Sue 2000b, Ebisui 1998]
- seedling (isolated from); Triticum aestivum [Sue 2000a]
- shoot; Triticum aestivum [Sue 2000a, Sue 2006]
- shoot (isolated from 48-h-old rye shoots); Secale cereale [Sue 2000b]

Variants:
- the N-terminal 25 residues of the mature TaGlu1a and TaGlu1b are replaced with the corresponding residues of Zea mays ZmGlu1, considering that this enzyme is known to exist as a dimer. The chimeric glucosidases (Zm-TaGlu1a and Zm-TaGlu1b) completely loses their ability to form a hexamer, which is confirmed by gel filtration chromatography; Triticum aestivum [Sue 2006]
- to study the mechanism of substrate specificity further, eight chimeric beta-glucosidases are constructed by replacing peptide sequences within the C-terminal region of Zea mays Glu1 with the homologous peptide sequences of Sorghum Dhr1 or vice versa. Replacing the peptide 466FAGFTERY473 of Zea mays Glu1 with the homologous peptide 462SSGYTERF469 of Sorghum Dhr1 or replacing the peptide 481NNNCTRYMKE490 in Glu1 with the homologous peptide 477ENGCERTMKR486 of Dhr1 is sufficient to confer to Zea mays Glu1 the ability to hydrolyze dhurrin; Zea mays, Sorghum bicolor [Cicek 2000]
- E191A (crystals of the enzymatically inactive mutant E191A are soaked in a solution containing DIMBOA-Glc as substrate and 3.5M sodium formate as cryoprotectant, the structure is solved at a resolution of 2.2 A and the DIMBOA-Glc molecule is clearly defined. In the structure, the aglycone moiety is shown to be stabilized by interaction with the aromatic ring of W379 and by a hydrogen bond with T194); Triticum aestivum [Sue 2011]
- E191A (mutant shows no activity); Triticum aestivum, Secale cereale [Sue 2006]
- E191D (catalytically inactive mutant is used for crystal structure determination); Zea mays [Czjzek 2000]
- E407A (mutant shows no activity); Triticum aestivum, Secale cereale [Sue 2006]
- E462A (inactive mutant, E462 plays a crucial role in hydrolysis of the substrate); Triticum aestivum [Sue 2011]
- F198A (Km increased compared to wild-type, kcat decreased compared to wild-type); Triticum aestivum [Sue 2006]
- F198A (kcat/Km values of ScGlu-F198A for DIMBOA-glucoside and DIBOA-glucoside decrease by a factor of 24- to 28fold as compared to wild-type ScGlu due to an increased Km, whereas the kcat value increases); Secale cereale [Sue 2006]
- F471Y (Km increased compared to wild-type, kcat (DIBOA-glucoside) increased compared to wild-type, kcat (DIMBOA-glucoside or 4-nitrophenyl beta-D-glucoside) increased compared to wild-type); Triticum aestivum [Sue 2006]
- F471Y (kcat values for DIBOA-glucoside increased, Km (DIBOA-glucoside) increased, Km (DIMBOA-glucoside) decreased, kcat values for DIMBOA-glucoside increased); Secale cereale [Sue 2006]
- G464F (kcat values for DIMBOA-glucoside and DIBOA-glucoside decreased, Km values increased); Secale cereale [Sue 2006]
- G464S (kcat values for DIMBOA-glucoside and DIBOA-glucoside decreased, Km values increased); Secale cereale [Sue 2006]
- G464S/S465L (kcat values for DIBOA-glucoside decreased, Km (DIBOA-glucoside) increased, Km (DIMBOA-glucoside) decreased, kcat values for DIMBOA-glucoside increased); Secale cereale [Sue 2006]
- G464S/S465L (mutation reduces the reaction efficiency toward DIBOA-Glc to 36% of wild type, whereas it enhances efficiency toward DIMBOA-Glc to 400% of wild type); Secale cereale [Sue 2011]
- S464F (Km increased compared to wild-type, kcat (DIBOA-glucoside) increased compared to wild-type, kcat (DIMBOA-glucoside or 4-nitrophenyl beta-D-glucoside) increased compared to wild-type); Triticum aestivum [Sue 2006]
- S465L (kcat values for DIBOA-glucoside decreased, Km (DIBOA-glucoside) increased, Km (DIMBOA-glucoside) decreased, kcat values for DIMBOA-glucoside increased); Secale cereale [Sue 2006]
- Y378A (Km increased compared to wild-type, kcat decreased compared to wild-type); Triticum aestivum [Sue 2006]
- Y378A (kcat values for DIMBOA-glucoside and DIBOA-glucoside increased, Km values increased); Secale cereale [Sue 2006]
- Y378F (Km decreased compared to wild-type, kcat decreased compared to wild-type); Triticum aestivum [Sue 2006]
- Y378F (kcat values for DIMBOA-glucoside and DIBOA-glucoside increased, Km values dereased); Secale cereale [Sue 2006]

Subunits:
- dimer (minor bands in gel filtration are also observed); Triticum aestivum [Sue 2006]
- heterohexamer (coexpression of TaGlu1a and TaGlu1b give seven bands on a native-PAGE gel, indicating the formation of both homo- and heterohexamers); Triticum aestivum [Sue 2006]
- heterohexamer (coexpression of TaGlu1b and TaGlu1c give seven bands on a native-PAGE gel, indicating the formation of both homo- and heterohexamers); Triticum aestivum [Sue 2006]
- hexamer (crystal structure, N-terminal region plays an important role in hexamer formation); Triticum aestivum [Sue 2006]
- hexamer (major band in gel filtration shows activity with DIMBOA-glucose); Triticum aestivum [Sue 2006]
- homodimer (2 * 60000 Da); Zea mays [Babcock 1994]
- homodimer (crystal structure); Zea mays [Czjzek 2000]
- homohexamer (coexpression of TaGlu1a and TaGlu1b give seven bands on a native-PAGE gel, indicating the formation of both homo- and heterohexamers); Triticum aestivum [Sue 2006]
- homohexamer (coexpression of TaGlu1b and TaGlu1c give seven bands on a native-PAGE gel, indicating the formation of both homo- and heterohexamers); Triticum aestivum [Sue 2006]
- monomer (major band in gel filtration shows no activity with DIMBOA-glucose); Triticum aestivum [Sue 2006]
- oligomer (native-PAGE); Secale cereale [Sue 2000b]
- tetramer (minor bands in gel filtration are also observed); Triticum aestivum [Sue 2006]

Molecular weight:
- 120000 Da (homodimer); Zea mays [Czjzek 2000]
- 300000 Da (native-PAGE, oligomer); Secale cereale [Sue 2000b]
- 58000 Da (SDS-PAGE, native enzyme); Triticum aestivum [Sue 2006]
- 59000 Da (calculated from cDNA, native enzyme); Triticum aestivum [Sue 2006]
- 59160 Da (calculated from cDNA, native enzyme); Triticum aestivum [Sue 2006]
- 59250 Da (calculated from cDNA, native enzyme); Triticum aestivum [Sue 2006]
- 60000 Da (SDS-PAGE, monomer); Secale cereale [Sue 2000b]
- 60000 Da (SDS-PAGE, native enzyme); Triticum aestivum [Sue 2006]
- 60000 Da (enzyme is found to be present as oligomeric forms with a molecular mass of 260-300 kDa comprising 60- and 58-kDa monomers); Triticum aestivum [Sue 2000a]
- 60000 Da (monomer); Zea mays [Babcock 1994]
- 64090 Da (mass-spectroscopy, His-tagged TaGlu1a); Triticum aestivum [Sue 2006]
- 64140 Da (mass-spectroscopy, His-tagged TaGlu1a); Triticum aestivum [Sue 2006]
- 67000 Da (SDS-PAGE); Secale cereale [Nikus 2003]

pH optimum:
- 5.5; Triticum aestivum, Secale cereale [Sue 2000a, Sue 2000b]
- 5.5 (assay at); Triticum aestivum, Secale cereale, Zea mays [Sue 2006, Babcock 1994, Sue 2011]
- 5.8 (assay at); Zea mays, Sorghum bicolor, Secale cereale [Cicek 2000, Nikus 2003]
- 6.9 (assay at); Rattus norvegicus [Bharathkumar 2014]

Temperature optimum:
- 24 °C (assay at); Zea mays [Babcock 1994]
- 25 °C (assay at 25°C, substrates: 2-nitrophenyl-beta-D-glucopyranoside and 4-nitrophenyl-beta-D-glucopyranoside); Sorghum bicolor [Cicek 2000]
- 25 °C (optimal reaction at 25-30°C); Secale cereale [Sue 2000b]
- 30 °C (assay at); Triticum aestivum, Secale cereale [Sue 2006, Sue 2011]
- 37 °C (assay at); Secale cereale, Rattus norvegicus [Nikus 2003, Bharathkumar 2014]
- 37 °C (assay at 37°C, substrates: dhurrin and DIMBOA-glucoside); Zea mays, Sorghum bicolor [Cicek 2000]

Crystal structure:
- crystal structure of hexameric TaGlu1b is determined at a resolution of 1.8 A in complex with DOMBOA. The N-terminal region is located at the dimer-dimer interface and plays a crucial role in hexamer formation; Triticum aestivum [Sue 2006]
- crystal structure of inactive mutant E191D Glu1 in complex with DIMBO-glucoside, the free aglycone DIMBOA, and competitive inhibitor dhurrin is solved at 2.1, 2.1, 2.0 A resolution, respectively. The free enzyme is solved at 2.2 A resolution; Zea mays [Czjzek 2000]
- crystal structures of an inactive mutant of the wheat glucosidase complexed with the natural substrate DIMBOA-Glc, wheat and rye glucosidases complexed with an aglycone DIMBOA, and wheat and rye glucosidases complexed with an inhibitor 2-fluoro-2- deoxy-beta-D-glucose are analyzed; Triticum aestivum, Secale cereale [Sue 2011]

Cloning:
- expressed in Escherichia coli; Secale cereale, Zea mays [Nikus 2003, Czjzek 2000]
- expressed in Escherichia coli as a His-tagged fusion protein; Triticum aestivum, Secale cereale, Zea mays, Sorghum bicolor [Sue 2006, Cicek 2000]
- expressed in Escherichia coli as His-tagged fusion protein; Triticum aestivum, Secale cereale [Sue 2011]
- gene Bglu1, quantitative RT-PCR expression analysis; Lamium galeobdolon [Hannemann 2018]
- gene Bglu2, quantitative RT-PCR expression analysis; Lamium galeobdolon [Hannemann 2018]
- gene Bglu3, quantitative RT-PCR expression analysis; Lamium galeobdolon [Hannemann 2018]
- gene Bglu4, quantitative RT-PCR expression analysis; Lamium galeobdolon [Hannemann 2018]
- phylogenetic analysis, heterologus expression; Consolida orientalis [Dick 2012]

Purification:
- cryoprecipitation followed by cation-exchange chromatography and gel filtration; Zea mays [Ebisui 1998]
- using gel filtration; Triticum aestivum [Sue 2000a]
- using HisTrap HP column and and Superdex 200 HR; Triticum aestivum, Secale cereale [Sue 2011]
- using isoelectric precipitation, anion exchange chromatography, and gel filtration; Secale cereale [Sue 2000b]
- using Ni-NTA chromatography; Zea mays, Sorghum bicolor [Cicek 2000]

Names used:
- cf. EC 3.2.1.21; Lamium galeobdolon [Hannemann 2018]
- benzoxazinone-glucoside beta-D-glucosidase; Triticum aestivum, Secale cereale [Sue 2011]
- beta-glu; Zea mays [Babcock 1994]
- beta-glucosidase; Triticum aestivum, Secale cereale, Zea mays [Sue 2000a, Sue 2006, Nikus 2003, Babcock 1994, Sue 2000b, Czjzek 2000, Ebisui 1998, Oikawa 1999]
- Co-Glu; Consolida orientalis [Dick 2012]
- GDIBOA-glucosidase; Consolida orientalis [Dick 2012]
- LgGLU1; Lamium galeobdolon [Hannemann 2018]
- LgGLU2; Lamium galeobdolon [Hannemann 2018]
- LgGLU3; Lamium galeobdolon [Hannemann 2018]
- LgGLU4; Lamium galeobdolon [Hannemann 2018]
- SbDhr1; Sorghum bicolor [Cicek 2000]
- ScGlu; Secale cereale [Sue 2006, Sue 2011]
- TaGlu1; Triticum aestivum [Sue 2011]
- TaGlu1a; Triticum aestivum [Sue 2006]
- TaGlu1b; Triticum aestivum [Sue 2006]
- TaGlu1c; Triticum aestivum [Sue 2006]
- ZmGlu1; Zea mays [Cicek 2000]

References:
[Sue 2000a] Sue, M.; Ishihara, A.; Iwamura, H. Purification and characterization of a hydroxamic acid glucoside beta-glucosidase from wheat (Triticum aestivum L.) seedlings (2000), Planta, 210, 432-438.
[Sue 2006] Sue, M.; Yamazaki, K.; Yajima, S.; Nomura, T.; Matsukawa, T.; Iwamura, H.; Miyamoto, T. Molecular and structural characterization of hexameric beta-D-glucosidases in wheat and rye (2006), Plant Physiol., 141, 1237-1247.
[Cicek 2000] Cicek, M.; Blanchard, D.; Bevan, D.R.; Esen, A. The aglycone specificity-determining sites are different in 2, 4-dihydroxy-7-methoxy-1,4-benzoxazin-3-one (DIMBOA)-glucosidase (Maize beta -glucosidase) and dhurrinase (Sorghum beta -glucosidase) (2000), J. Biol. Chem., 275, 20002-20011.
[Nikus 2003] Nikus, J.; Esen, A.; Jonsson, L. Cloning of a plastidic rye (Secale cereale) beta-glucosidase cDNA and its expression in Escherichia coli (2003), Physiol. Plant., 118, 337-345.
[Babcock 1994] Babcock, G.; Esen, A. Substrate specificity of maize beta-glucosidase (1994), Plant Sci., 101, 31-39.
[Sue 2000b] Sue, M.; Ishihara, A.; Iwamura, H. Purification and characterization of a beta-glucosidase from rye (Secale cereale L.) seedlings (2000), Plant sci., 155, 67-74.
[Sue 2011] Sue, M.; Nakamura, C.; Miyamoto, T.; Yajima, S. Active-site architecture of benzoxazinone-glucoside beta-D-glucosidases in Triticeae (2011), Plant Sci., 180, 268-275.
[Czjzek 2000] Czjzek, M.; Cicek, M.; Zamboni, V.; Bevan, D.R.; Henrissat, B.; Esen, A. The mechanism of substrate (aglycone) specificity in beta -glucosidases is revealed by crystal structures of mutant maize beta -glucosidase-DIMBOA, -DIMBOAGlc, and -dhurrin complexes (2000), Proc. Natl. Acad. Sci. USA, 97, 13555-13560.
[Ebisui 1998] Ebisui, K.; Ishihara, A.; Hirai, N.; Iwamura, H. Occurrence of 2,4-dihydroxy-7-methoxy-1,4-benzoxazin-3-one (DIMBOA) and a beta-glucosidase specific for its glucoside in maize seedlings (1998), Z. Naturforsch. C, 53, 793-798.
[Oikawa 1999] Oikawa, A.; Ebisui, K.; Sue, M.; Ishihara, A.; Iwamura, H. Purification and characterization of a beta-glucosidase specific for 2,4-dihydroxy-7-methoxy-1,4-benzoxazin-3-one (DIMBOA) glucoside in maize (1999), Z. Naturforsch. C, 54, 181-185.
[Dick 2012] Dick, R.; Rattei, T.; Haslbeck, M.; Schwab, W.; Gierl, A.; Frey, M. Comparative analysis of benzoxazinoid biosynthesis in monocots and dicots: independent recruitment of stabilization and activation functions (2012), Plant Cell, 24, 915-928.
[Bharathkumar 2014] Bharathkumar, H.; Sundaram, M.S.; Jagadish, S.; Paricharak, S.; Hemshekhar, M.; Mason, D.; Kemparaju, K.; Girish, K.S.; Basappa, K.S.; Bender, A.; Rangappa, K.S. Novel benzoxazine-based aglycones block glucose uptake in vivo by inhibiting glycosidases (2014), PLoS ONE, 9, e102759.
[Hannemann 2018] Hannemann, L.; Lucaciu, C.R.; Sharma, S.; Rattei, T.; Mayer, K.F.X.; Gierl, A.; Frey, M. A promiscuous beta-glucosidase is involved in benzoxazinoid deglycosylation in Lamium galeobdolon (2018), Phytochemistry, 156, 224-233 .